ERP5 (SGD:S000001152)
GO-CAM causal activity model. Organism: Saccharomyces cerevisiae S288C.

Annotated activities:
- ERP5 has no recorded molecular function [GO_REF:0000015]
- ERP5 acts in vesicle-mediated transport [PMID 10359606]
Other statements:
- ERP5 (located in endoplasmic reticulum) [PMID 26928762]
- ERP5 (located in membrane) [PMID 10359606]